Regulon: FnrN regulon
Species: Azospirillum sp. B510
Database: RegPrecise 3
Biological process: Oxidative stress response; Nitrogen fixation
Effector: Oxygen
Regulator family: CRP
Regulator locus tag: AZL_003420
Regulog: FnrN - Rhodospirillales
Regulator type: Transcription factor
Regulation mode: activator (repressor)
Size: 5 genes in 2 operons
Method: comparative genomics reconstruction; positions are relative to the first gene's start codon

Regulated operons:
Operon hemA
  Site: GGCTTGATTTCGATCAATGC at -138 (score 5.5)
  hemA (AZL_003210): 5-aminolevulinate synthase (EC 2.3.1.37)
Operon ccoN-ccoO-ccoQ-ccoP
  Site: TCGTTGACGTAGATCAATGT at -192 (score 5.1)
  ccoN (AZL_003350): Cytochrome c oxidase subunit CcoN (EC 1.9.3.1)
  ccoO (AZL_003360): Cytochrome c oxidase subunit CcoO (EC 1.9.3.1)
  ccoQ (AZL_003370): Cytochrome c oxidase subunit CcoQ (EC 1.9.3.1)
  ccoP (AZL_003380): Cytochrome c oxidase subunit CcoP (EC 1.9.3.1)
